# T-box(Met) regulon

Organism: Bacillus halodurans C-125
Source: RegPrecise 3
Regulator type: RNA regulatory element
Size: 1 genes in 1 operons
Method: comparative genomics reconstruction; positions are relative to the first gene's start codon

Regulated operons:
- metS. Element: GAGTCCTGATGAAGG... at -346 (score 73.4). Genes: metS (BH0053): Methionyl-tRNA synthetase (EC 6.1.1.10).

Biological process: Amino acid metabolism
Effector: Met-tRNA
Regulator family: RF00230
Regulog: T-box(Met) - Bacillales
